atrazine degradation III

Organisms with evidence: Nocardioides sp. C190, Pseudomonas sp. ADP, Paenarthrobacter aurescens TC1
Source: MetaCyc
The source copy stores no step order; order and directions below are inferred from shared metabolites.

Steps:
1. atrazine + H2O => H+ + hydroxyatrazine + chloride (EC 3.8.1.8; 3.8.1.8-RXN)
   enzyme: triazine hydrolase [Nocardioides sp. C190], encoded by trzN (Q8VS01); inhibited by Zn2+, Co2+
   enzyme: atrazine chlorohydrolase [Pseudomonas sp. ADP], encoded by atzA (P72156); activated by Co2+, Fe2+
   enzyme: triazine hydrolase [Arthrobacter aurescens], encoded by trzN (A1RCJ9); cofactors: Zn2+
2. H+ + hydroxyatrazine + H2O => N-ethylammelide + isopropylamine (RXN-8938)
   no enzyme is linked to this step in the database

Genes (2): trzN, atzA

Identifier: PWY-5731
Synonyms: atrazine catabolism
Pathway class: Atrazine Degradation
Expected taxonomic range: Actinobacteria
